# BSX (brain specific homeobox)

Organism: Homo sapiens
Source: CollecTRI2
Regulator class: DNA-binding transcription factor
Content: signed links from curated resources and from text mining of abstracts (ExTRI2); counts in brackets are statements of an increase or a decrease

Activated targets (2):
- AGRP (agouti related neuropeptide): ExTRI2, GEREDB (4 up, 0 down); PMID 17550780, 23671185, 32581684, 20335227, 23276958
- NPY (neuropeptide Y): ExTRI2, GEREDB (3 up, 0 down); PMID 17550780, 18308842, 32581684, 23276958, 20335227, 21593415

Targets with no sign in the literature, given a positive sign by the database's default rules (1):
- POMC (proopiomelanocortin): ExTRI2; PMID 23276958
